# GATA-binding protein 3
KEGG ortholog K17895
Symbol: GATA3

Pathways:
- Th1 and Th2 cell differentiation (map04658)
- Th17 cell differentiation (map04659)
- Parathyroid hormone synthesis, secretion and action (map04928)
- Inflammatory bowel disease (map05321)

Diseases:
- Breast cancer (H00031)
- Hypoparathyroidism with sensorineural deafness and renal dysplasia (H01271)

Functional classification:
- KEGG Orthology (KO) > Brite Hierarchies > Protein families: genetic information processing > Transcription factors
- Transcription factors > Eukaryotic type > Zinc finger > Cys4 GATA-factors

Genes in model organisms:
- Homo sapiens (human): GATA3
- Mus musculus (house mouse): Gata3
- Rattus norvegicus (rat): Gata3
- Danio rerio (zebrafish): gata3

References:
- Ho IC et al. Human GATA-3: a lineage-restricted transcription factor that regulates the expression of the T cell receptor alpha gene. EMBO J 10:1187-92 (1991) PMID:1827068
